Lipoteichoic acid biosynthesis in Staphylococcus epidermidis (strain ATCC 12228 / FDA PCI 1200)

Class: Cell wall biogenesis

Member: D-alanine--D-alanyl carrier protein ligase, gene dltA (SE_0624), UniProt Q8CT93, EC 6.2.1.54
  holo-[D-alanyl-carrier protein] + D-alanine + ATP = D-alanyl-[D-alanyl-carrier protein] + AMP + diphosphate [RHEA:55132]
  Location: Cytoplasm
  Evidence for the pathway: by sequence model
Member: D-alanyl carrier protein, gene dltC (SE_0626), UniProt Q8CPW0
  Location: Cytoplasm
  Function: Carrier protein involved in the D-alanylation of lipoteichoic acid (LTA). The loading of thioester-linked D-alanine onto DltC is catalyzed by D-alanine--D-alanyl carrier protein ligase DltA. The DltC-carried D-alanyl group is further transferred to cell membrane phosphatidylglycerol (PG) by forming an ester bond, probably catalyzed by DltD. D-alanylation of LTA plays an important role in modulating the properties of the cell wall in Gram-positive bacteria, influencing the net charge of the cell wall.
  Evidence for the pathway: by sequence model
Member: Proton-coupled antiporter flippase LtaA, gene ltaA (SE_0716), UniProt Q8CPR4
  Location: Cell membrane; Multi-pass membrane protein
  Function: Proton-coupled antiporter flippase that catalyzes the translocation, from the inner to the outer leaflet of the cell membrane, of the lipid-linked disaccharide (anchor-LLD) that anchors lipoteichoic acids (LTA) to the cell membrane.
  Evidence for the pathway: by similarity
Member: Lipoteichoic acid synthase, gene ltaS (SE_0494), UniProt Q8CQ10, EC 2.7.8.-
  Location: Cell membrane; Multi-pass membrane protein. [Processed glycerol phosphate lipoteichoic acid synthase]: Secreted
  Function: Catalyzes the polymerization of lipoteichoic acid (LTA) polyglycerol phosphate, a reaction that presumably uses phosphatidylglycerol (PG) as substrate. Is required for staphylococcal growth and cell division process (By similarity).
